Left side:
- all-trans-4-hydroxyretinoate: CHEBI:134178; formula C20H27O3, charge -1; SMILES CC1=C(/C=C/C(C)=C/C=C/C(C)=C/C(=O)[O-])C(C)(C)CCC1O
- UDP-alpha-D-glucuronate [UDP-α-D-glucuronate(3−)]: CHEBI:58052; formula C15H19N2O18P2, charge -3; SMILES O=C([O-])[C@H]1O[C@H](OP(=O)([O-])OP(=O)([O-])OC[C@H]2O[C@@H](n3ccc(=O)[nH]c3=O)[C@H](O)[C@@H]2O)[C@H](O)[C@@H](O)[C@@H]1O
Right side:
- all-trans-4-hydroxy-4-O-(beta-D-glucuronide)-retinoate [4-(β-D-glucopyranuronosyloxy)retinoate(2−)]: CHEBI:139182; formula C26H34O9, charge -2; SMILES CC1=C(/C=C/C(C)=C/C=C/C(C)=C/C(=O)[O-])C(C)(C)CCC1O[C@@H]1O[C@H](C(=O)[O-])[C@@H](O)[C@H](O)[C@H]1O
- UDP [UDP(3−)]: CHEBI:58223; formula C9H11N2O12P2, charge -3; SMILES O=c1ccn([C@@H]2O[C@H](COP(=O)([O-])OP(=O)([O-])[O-])[C@@H](O)[C@H]2O)c(=O)[nH]1
- H(+) [hydron]: CHEBI:15378; formula H, charge 1; SMILES [H+]
Reaction SMILES (left to right): CC1=C(/C=C/C(C)=C/C=C/C(C)=C/C(=O)[O-])C(C)(C)CCC1O.O=C1C=CN([C@@H]2O[C@H](COP(=O)([O-])OP(=O)([O-])O[C@H]3O[C@H](C(=O)[O-])[C@@H](O)[C@H](O)[C@H]3O)[C@@H](O)[C@H]2O)C(=O)N1>>CC1=C(/C=C/C(C)=C/C=C/C(C)=C/C(=O)[O-])C(C)(C)CCC1O[C@@H]1O[C@H](C(=O)[O-])[C@@H](O)[C@H](O)[C@H]1O.O=C1C=CN([C@@H]2O[C@H](COP(=O)([O-])OP(=O)([O-])[O-])[C@@H](O)[C@H]2O)C(=O)N1.[H+]
Status: approved, chemically balanced.

Enzymes curated in Swiss-Prot (2 proteins, 2 organisms):
- Homo sapiens (Human): UGT2B7, UDP-glucuronosyltransferase 2B7 (P16662; physiological direction left-to-right; experimental; PMID:10702251)
- Rattus norvegicus (Rat): Ugt2b7, UDP-glucuronosyltransferase 2B7 (Q62789; physiological direction left-to-right; by similarity)

Literature: PMID:10702251

These participants make up RHEA:55776: all-trans-4-hydroxyretinoate + UDP-alpha-D-glucuronate = all-trans-4-hydroxy-4-O-(beta-D-glucuronide)-retinoate + UDP + H(+)
Gene Ontology function: GO:0015020 glucuronosyltransferase activity
Specific form of: alcohol glucuronate acceptor + UDP-alpha-D-glucuronate = a beta-D-glucuronoside + UDP + H(+) (RHEA:63692)
